IMPG1 (Homo sapiens): relations recorded in Comparative Toxicogenomics Database
Pathway Commons computed the links between genes from records about chemicals. Many just mean that two genes share a chemical or a treatment in the cited papers.

IMPG1 has its expression controlled by NOG [PMID 27188386].
IMPG1 is affected by 2,3,7,8-tetrachlorodibenzodioxine [PMID 21296121]; CGP 52608 [PMID 28238834]; Mercury [PMID 16823088]; belinostat [PMID 27188386]; benzo[a]pyrene [PMID 27901495]; dorsomorphin [PMID 27188386]; trichostatin A [PMID 27188386]; valproic acid [PMID 26272509, 27188386]; vorinostat [PMID 27188386].
IMPG1 is in a complex with RORA.